Regulon: fruR regulon
Organism: Bacillus subtilis 168
Source: CoryneRegNet 7
Regulator gene: BSU_14380, transcriptional regulator (DeoR family)

Targets (1):
Operon starting at BSU_14380
  - fruR (BSU_14380), transcriptional regulator (DeoR family): experimental (DBTBS), PMID 9384377
